MNXR154437: 1-acylglycerol-3-phosphateO-acyl transferase1(C16:0,C18:0)

Reaction: Lysophosphatidic acid(plasmodium,C16:0) + octadecanoyl-CoA = Phosphatidic acid(plasmodium,C16:0,C18:0) + CoA
Not balanced or not checked.
Compounds:
- Lysophosphatidic acid(plasmodium,C16:0) (MNXM1092556; biggM:alpa_pf_16_0)
- octadecanoyl-CoA (MNXM1104352; chebi:57394), C39H66N7O17P3S, charge -4, SMILES CCCCCCCCCCCCCCCCCC(=O)SCCNC(=O)CCNC(=O)[C@H](O)C(C)(C)COP(=O)([O-])OP(=O)([O-])OC[C@H]1O[C@@H](N2C=NC3=C2N=CN=C3N)[C@H](O)[C@@H]1OP(=O)([O-])[O-]
- Phosphatidic acid(plasmodium,C16:0,C18:0) (MNXM1093596; biggM:pa_pf_16_0_18_0)
- CoA (MNXM727276; chebi:57287), C21H32N7O16P3S, charge -4, SMILES CC(C)(COP(=O)([O-])OP(=O)([O-])OC[C@H]1O[C@@H](N2C=NC3=C2N=CN=C3N)[C@H](O)[C@@H]1OP(=O)([O-])[O-])[C@@H](O)C(=O)NCCC(=O)NCCS

The same reaction in each source database:
- BiGG AGPAT1_16_0_18_5 (1-acylglycerol-3-phosphateO-acyl transferase1(C16:0,C18:0)): Coenzyme A + Phosphatidic acid(plasmodium,C16:0,C18:0) = Stearoyl-CoA (n-C18:0CoA) + Lysophosphatidic acid(plasmodium,C16:0)
